Reaction: (1S,2S)-3-phenoxycyclohexa-3,5-diene-1,2-diol (MNXM163943) + NADP(+) (MNXM5) = H(+) (MNXM1) + diphenyl ether (MNXM51155) + O2 (MNXM735438) + NADPH (MNXM738702)
Mass and charge balanced.

The same reaction in each source database:
- MetaCyc: diphenyl ether + dioxygen + NADPH + H+ => (1S,2S)-3-phenoxycyclohexa-3,5-diene-1,2-diol + NADP+
- ModelSEED: NADPH + O2 + H+ + diphenyl ether = NADP + (1S,2S)-3-phenoxycyclohexa-3,5-diene-1,2-diol

Names: biphenyl 2,3-dioxygenase
EC numbers: 1.14.12.18 (biphenyl 2,3-dioxygenase)
Source identifiers: MetaCyc RXN-17339, ModelSEED rxn43856
MetaNetX MNXR120850
